Imazaquin: biotransformation pathway (enviPath, EAWAG-SOIL)

The study [Shepler, K. (2003)] is acceptable. Imazaquin degraded in a sandy loam (soil A) and a clay loam (soil D) soil under formation of carbon dioxide (maximum 19.2/11.9% AR for soil A/soil D after 4 months), nonextractable soil residues (maximum 24.7/26.9% AR after 4 months), metabolites CL 266066 (maximum 3.1% AR) and CL 79547 (maximum 3.1% AR), a further metabolite designated Metabolite #1 (maximum 13.4/14.5% after 4 months) and a variety of minor degradates, none of which exceeding 3.4% AR. Further examination of Metabolite #1 is conducted in a separate study. After 4 months, 14CO2 accounted for 11.9-19.2% AR and nonextractable residues represented 24.7-26.9% AR. No organic volatiles were detected. Metabolite CL 266066 degraded in all tested soils under formation of considerable amounts of carbon dioxide within the 4-month study period (up to 31% AR), indicating the mineralization of the phenyl ring. CL 75947, a metabolite found in the parent metabolism study was also observed in the CL 266066 treated soils. Metabolite #1 was however not detected. The proposed route of degradation of imazaquin includes opening of the imidazolinone ring to form CL 266066 (2-(1-carbamoyl-1,2-dimethyl-propylcarbamoyl)-quinoline-3-carboxylic acid) with subsequent degradation to CL 263875 (quinoline-2,3-dicarboxylic acid) and 3-quinoline carboxylic acid (CL 75947) and multiple minor metabolites.